Iron(III) oxide-hydroxide
KEGG compound C22881
Also called: [FeO(OH)]

Properties
* Formula: FeHO2
* Exact mass: 88.9326
* Mol weight: 88.85

Reactions
* 4 Fe2+ + Oxygen + 6 H2O <=> 4 Iron(III) oxide-hydroxide + 8 H+ (R13250, EC 1.16.3.2)
* 2 Fe2+ + Oxygen + 4 H2O <=> 2 Iron(III) oxide-hydroxide + 4 H+ + Hydrogen peroxide (R13251, EC 1.16.3.2)
* 2 Fe2+ + Hydrogen peroxide + 2 H2O <=> 2 Iron(III) oxide-hydroxide + 4 H+ (R13252, EC 1.16.3.2)

Cross-references
* CAS: 1310-14-1
* PubChem: 497620233
